# Ras-related protein Rap-2b (gene RAP2B, UniProt P61225, HMDBP08521, locus 3q25.2)

Organism: Homo sapiens
EC: 3.6.5.2
Location: Cell membrane; Lipid-anchor; Cytoplasmic side (Potential)
General function: Involved in GTP binding
Domains: Ras (PF00071)

## Associated metabolites
Guanosine triphosphate

## Gene Ontology
Component: cell part; intracellular; membrane
Function: purine nucleotide binding; gtpase activity; gtp binding; guanyl ribonucleotide binding; guanyl nucleotide binding; nucleoside-triphosphatase activity; binding; pyrophosphatase activity; hydrolase activity, acting on acid anhydrides, in phosphorus-containing anhydrides; hydrolase activity, acting on acid anhydrides; hydrolase activity; catalytic activity; nucleotide binding
Process: signal transduction; regulation of cellular process; regulation of biological process; biological regulation; intracellular signal transduction; small gtpase mediated signal transduction

## References
PMID 15489334, PMID 12444546, PMID 17509819, PMID 8424780, PMID 2115998, PMID 2118648